Reaction: 2 D-Glucose 1-phosphate <-> alpha-D-Glucose + alpha-D-Glucose 1,6-bisphosphate (SABIO-RK)